One subsystem of Lesiczka2024 - Genome-scale Metabolic Model Midichloria mitochondrii (BioModels MODEL2404170001), a genome-scale metabolic model of Candidatus Midichloria mitochondrii: 5 reactions and 2 genes.
The model assigns no subsystems; reactions are grouped by the KEGG pathway of their KEGG reaction, so a group may be only a fragment of its pathway.

reaction | equation | compartment | EC | gene rule | PMID
Erythrose 4-phosphate dehydrogenase | D-Erythrose 4-phosphate + H2O + NAD+ <=> 4-Phospho-D-erythronate + 2 H+ + NADH | cytosol | 1.2.1.72 | Ir9_Mm_00995 | -
Erythronate 4-phosphate (4per) dehydrogenase | 4-Phospho-D-erythronate + NAD+ <=> H+ + NADH + 2-Oxo-3-hydroxy-4-phosphobutanoate | cytosol | 1.1.1.290 | - | -
O-Phospho-4-hydroxy-L-threonine:2-oxoglutarate aminotransferase | L-Glutamate + 2-Oxo-3-hydroxy-4-phosphobutanoate <=> 2-Oxoglutarate + O-Phospho-4-hydroxy-L-threonine | cytosol | 2.6.1.52 | - | -
Pyridoxine 5'-phosphate oxidase | O2 + Pyridoxine 5'-phosphate => Hydrogen peroxide + Pyridoxal 5'-phosphate | cytosol | 1.4.3.5 | - | -
D-alanine transaminase | D-Alanine + Pyridoxal 5'-phosphate => Pyridoxamine 5'-phosphate + Pyruvate | cytosol | - | Ir9_Mm_00364 | -

Genes: Ir9_Mm_00364, Ir9_Mm_00995

Subsystem: Vitamin B6 metabolism